# tetraspanin-14
KEGG ortholog K17296
Symbol: TSPAN14

## Functional classification
KEGG Orthology (KO) > Brite Hierarchies > Protein families: signaling and cellular processes > Exosome
Exosome > Exosomal proteins > Exosomal proteins of colorectal cancer cells

## Genes in model organisms
Homo sapiens (human): TSPAN14
Mus musculus (house mouse): Tspan14
Rattus norvegicus (rat): Tspan14
Danio rerio (zebrafish): tspan14

## References
Bankovic J et al. Identification of genes associated with non-small-cell lung cancer promotion and progression. Lung Cancer 67:151-9 (2010) doi:10.1016/j.lungcan.2009.04.010
